Pathway: biotin biosynthesis
Organism: Coxiella burnetii (strain CbuK_Q154) (Coxiella burnetii (strain Q154))

Class: Cofactor biosynthesis

Sub-pathway: biotin from 7,8-diaminononanoate
Step 2 of 2: Biotin synthase, gene bioB (CbuK_0835), UniProt B6J725, EC 2.8.1.6
  (4R,5S)-dethiobiotin + (sulfur carrier)-SH + 2 reduced [2Fe-2S]-[ferredoxin] + 2 S-adenosyl-L-methionine = (sulfur carrier)-H + biotin + 2 5'-deoxyadenosine + 2 L-methionine + 2 oxidized [2Fe-2S]-[ferredoxin] [RHEA:22060]
  Cofactors: [4Fe-4S] cluster, [2Fe-2S] cluster
  Function: Catalyzes the conversion of dethiobiotin (DTB) to biotin by the insertion of a sulfur atom into dethiobiotin via a radical-based mechanism.
  Evidence for the pathway: by sequence model
